MNXR167692: reaction in the MetaNetX namespace

Reaction: a 1,2-diacyl-sn-glycerol [side 1] = a 1,2-diacyl-sn-glycerol [side 2]
Mass and charge balanced. Transport between compartments.
Compounds:
- a 1,2-diacyl-sn-glycerol (MNXM1108364; chebi:17815), C5H6O5*2, charge 0, SMILES [*]C(=O)OC[C@H](CO)OC([*])=O

The same reaction in each source database:
- Rhea 39723: a 1,2-diacyl-sn-glycerol(in) = a 1,2-diacyl-sn-glycerol(out)
